Published model iRS1563: Primary bile acid biosynthesis
Organism: Zea mays
9 reactions and 17 genes.
The model file names no subsystems; reactions are grouped by the subsystem or pathway that their identifiers have in BiGG, VMH, KEGG or MetaCyc, so a group may be only a fragment of its pathway.

- NADPH + Oxygen + H+ + Cholesterol <=> H2O + NADP+ + 7alpha-Hydroxycholesterol in the cytoplasm. Cholesterol,NADPH:oxygen oxidoreductase (7alpha-hydroxylating), encoded by LOC542712 [GRMZM2G062396].
- CoA + 3alpha,7alpha,12alpha-Trihydroxy-5beta-24-oxocholestanoyl-CoA => Propanoyl-CoA + Choloyl-CoA in the cytoplasm. 3alpha,7alpha,12alpha-trihydroxy-5beta-cholanoyl-CoA:propanoyl-CoA C-acyltransferase; choloyl-CoA:propanoyl-CoA C-acyltransferase, encoded by (LOC100170246 [GRMZM2G432801] and LOC100170246 [GRMZM2G432801]) or LOC100170246 [GRMZM2G432801] or LOC100279587 [GRMZM2G171373].
- H2O + 3alpha,7alpha-Dihydroxy-5beta-cholest-24-enoyl-CoA <=> 3alpha,7alpha,24-Trihydroxy-5beta-cholestanoyl-CoA in the cytoplasm. 3alpha,7alpha,24-trihydroxy-5beta-cholestanoyl-CoA hydro-lyase [3alpha,7alpha-dihydroxy-5beta-cholest-24-enoyl-CoA-forming], encoded by LOC100283007 [GRMZM2G105644] or AC226235.2_FG001 [AC226235_DOT_2_FG001] or LOC100191179 [GRMZM2G481843] or LOC103650598 [GRMZM2G326116].
- NAD+ + 3alpha,7alpha,24-Trihydroxy-5beta-cholestanoyl-CoA <=> NADH + H+ + 3alpha,7alpha-Dihydroxy-5beta-24-oxocholestanoyl-CoA in the cytoplasm. 3alpha,7alpha,24-trihydroxy-5beta-cholestanoyl-CoA:NAD+ oxidoreductase, no gene assigned.
- CoA + 3alpha,7alpha-Dihydroxy-5beta-24-oxocholestanoyl-CoA => Propanoyl-CoA + C05461 in the cytoplasm. Propanoyl-CoA:acetyl-CoA C-acyltransferase; 3alpha,7alpha-dihydroxy-5beta-cholanoyl-CoA:propanoyl-CoA; C-acyltransferase, encoded by LOC542379 [GRMZM2G027835].
- NAD+ + 3alpha,7alpha-Dihydroxy-5beta-cholestane <=> NADH + H+ + 7alpha-Hydroxy-5beta-cholestan-3-one in the cytoplasm. 3alpha,7alpha-Dihydroxy-5beta-cholestane:NAD+ oxidoreductase (B-specific), encoded by LOC100276821 [GRMZM2G155329] or LOC100276821 [GRMZM2G155329].
- NADP+ + 7alpha-Hydroxy-5beta-cholestan-3-one <=> NADPH + H+ + 7alpha-Hydroxycholest-4-en-3-one in the cytoplasm. 7alpha-Hydroxy-5beta-cholestan-3-one:NADP+ delta4-oxidoreductase, encoded by LOC100127010 [GRMZM2G345717] or LOC100127010 [GRMZM2G345717].
- NAD+ + 3alpha,7alpha,12alpha-Trihydroxy-5beta-cholestane <=> NADH + H+ + 7alpha,12alpha-Dihydroxy-5beta-cholestan-3-one in the cytoplasm. 3alpha,7alpha,12alpha-Trihydroxy-5beta-cholestane:NAD+ oxidoreductase (B-specific), encoded by LOC541990 [GRMZM2G146246] or LOC541990 [GRMZM2G146246] or LOC100216831 [GRMZM2G042040] or LOC541990 [GRMZM2G146246] or LOC103650740 [GRMZM2G052625] or LOC542587 [GRMZM2G028556] or LOC103650740 [GRMZM2G052625] or LOC542587 [GRMZM2G028556] or LOC541990 [GRMZM2G146246] or LOC541990 [GRMZM2G146246] or LOC541828 [GRMZM2G096153] or LOC541991 [GRMZM2G129357].
- NADP+ + 7alpha,12alpha-Dihydroxy-5beta-cholestan-3-one <=> NADPH + H+ + 4-Cholesten-7alpha,12alpha-diol-3-one in the cytoplasm. 7alpha,12alpha-Dihydroxy-5beta-cholestan-3-one:NADP+ delta4-oxidoreductase, encoded by LOC100283867 [GRMZM2G029856].